Organism: Schizosaccharomyces pombe (strain 972 / ATCC 24843) (Fission yeast)

Sub-pathway: L-histidine from 5-phospho-alpha-D-ribose 1-diphosphate
Step 1 of 9: ATP phosphoribosyltransferase, gene his1, UniProt P40373, EC 2.4.2.17
  1-(5-phospho-beta-D-ribosyl)-ATP + diphosphate = 5-phospho-alpha-D-ribose 1-diphosphate + ATP [RHEA:18473]
  Location: Cytoplasm
Step 2 of 9: Histidine biosynthesis bifunctional protein his7, gene his7, UniProt O59667, EC 3.5.4.19, 3.6.1.31
  1-(5-phospho-beta-D-ribosyl)-5'-AMP + H2O = 1-(5-phospho-beta-D-ribosyl)-5-[(5-phospho-beta-D-ribosylamino)methylideneamino]imidazole-4-carboxamide [RHEA:20049]
  1-(5-phospho-beta-D-ribosyl)-ATP + H2O = 1-(5-phospho-beta-D-ribosyl)-5'-AMP + diphosphate + H(+) [RHEA:22828]
  Location: Cytoplasm
  Evidence for the pathway: by similarity
Step 3 of 9: Histidine biosynthesis bifunctional protein his7, gene his7, UniProt O59667, EC 3.5.4.19, 3.6.1.31
  1-(5-phospho-beta-D-ribosyl)-5'-AMP + H2O = 1-(5-phospho-beta-D-ribosyl)-5-[(5-phospho-beta-D-ribosylamino)methylideneamino]imidazole-4-carboxamide [RHEA:20049]
  1-(5-phospho-beta-D-ribosyl)-ATP + H2O = 1-(5-phospho-beta-D-ribosyl)-5'-AMP + diphosphate + H(+) [RHEA:22828]
  Location: Cytoplasm
  Evidence for the pathway: by similarity
Step 4 of 9: 1-(5-phosphoribosyl)-5-[(5-phosphoribosylamino)methylideneamino] imidazole-4-carboxamide isomerase, gene SPAC3F10.09, UniProt Q10184, EC 5.3.1.16
  1-(5-phospho-beta-D-ribosyl)-5-[(5-phospho-beta-D-ribosylamino)methylideneamino]imidazole-4-carboxamide = 5-[(5-phospho-1-deoxy-D-ribulos-1-ylimino)methylamino]-1-(5-phospho-beta-D-ribosyl)imidazole-4-carboxamide [RHEA:15469]
  Location: Cytoplasm
Step 5 of 9: Imidazole glycerol phosphate synthase hisHF, gene his4, UniProt O94303, EC 4.3.2.10, 3.5.1.2
  5-[(5-phospho-1-deoxy-D-ribulos-1-ylimino)methylamino]-1-(5-phospho-beta-D-ribosyl)imidazole-4-carboxamide + L-glutamine = D-erythro-1-(imidazol-4-yl)glycerol 3-phosphate + 5-amino-1-(5-phospho-beta-D-ribosyl)imidazole-4-carboxamide + L-glutamate + H(+) [RHEA:24793]
  L-glutamine + H2O = L-glutamate + NH4(+) [RHEA:15889]
Step 6 of 9: Imidazoleglycerol-phosphate dehydratase, gene his5, UniProt P40374, EC 4.2.1.19
  D-erythro-1-(imidazol-4-yl)glycerol 3-phosphate = 3-(imidazol-4-yl)-2-oxopropyl phosphate + H2O [RHEA:11040]
Step 7 of 9: Histidinol-phosphate aminotransferase, gene his3, UniProt P36605, EC 2.6.1.9
  L-histidinol phosphate + 2-oxoglutarate = 3-(imidazol-4-yl)-2-oxopropyl phosphate + L-glutamate [RHEA:23744]
  Cofactors: pyridoxal 5'-phosphate
Step 8 of 9: Probable histidinol-phosphatase, gene SPCC1672.01, UniProt O14059, EC 3.1.3.15
  L-histidinol phosphate + H2O = L-histidinol + phosphate [RHEA:14465]
Step 9 of 9: Histidinol dehydrogenase, gene his2, UniProt Q9P777, EC 1.1.1.23
  L-histidinol + 2 NAD(+) + H2O = L-histidine + 2 NADH + 3 H(+) [RHEA:20641]
  Cofactors: Zn(2+)

Pathway: L-histidine biosynthesis (amino-acid biosynthesis) in Schizosaccharomyces pombe (strain 972 / ATCC 24843) (Fission yeast).
